Organism: Homo sapiens
Source: UniProt tissue, tissue

Members (4):
CEMIP, HEXD, IL1RL2, OPTC

Category: Synovial fibroblasts